mir430c-11 (ZFIN:ZDB-MIRNAG-090929-223)
GO-CAM causal activity model. Organism: Danio rerio.

Annotated activities:
- dre-mir-430c-11 acts causally upstream of or within ventricular system development [PMID 20448148]